Coumaphos
Xenopus laevis, Comparative Toxicogenomics Database, MeSH D003372

Interactions in context:
- Coumaphos inhibits the reaction [[6-fluorotestosterone co-treated with Norgestrel] binds to and results in increased activity of AR.L protein] (PMID 33049310)
- Coumaphos binds to and results in decreased activity of ESR1.L protein (PMID 33049310)
- Coumaphos binds to and affects the activity of ESR2.L protein (PMID 33049310)
